Signalling family: GRP signalling
Organism: Homo sapiens
Source: CellChatDB v2

Ligand -> receptor pairs (+ joins subunits):
- GRP -> NMBR (secreted signaling; PMID 25209280, 29133874)

Ligand-side genes: GRP (Gastrin-releasing peptide)
Receptor genes: NMBR (Neuromedin-B receptor)